RHEA:64148: N-acetylglucosaminide alpha-(2,6)-sialyltransferase

Enzyme classification: EC 2.4.3.10, N-acetylglucosaminide alpha-(2,6)-sialyltransferase
Equation: an N-acetyl-alpha-neuraminyl-(2->3)-beta-D-galactosyl-(1->3)-N-acetyl-beta-D-galactosaminyl derivative + CMP-N-acetyl-beta-neuraminate = an alpha-Neu5Ac-(2->3)-beta-D-Gal-(1->3)-[alpha-Neu5Ac-(2->6)]-beta-D-GalNAc derivative + CMP + H(+)
Left side:
- an N-acetyl-alpha-neuraminyl-(2->3)-beta-D-galactosyl-(1->3)-N-acetyl-beta-D-galactosaminyl derivative [N-acetyl-α-neuraminyl-(2→3)-β-D-galactosyl-(1→3)-N-acetyl-β-D-galactosaminide(1−)]: CHEBI:136589; formula C25H40N2O19R, charge -1; SMILES *O[C@@H]1O[C@H](CO)[C@H](O)[C@H](O[C@@H]2O[C@H](CO)[C@H](O)[C@H](O[C@]3(C(=O)[O-])C[C@H](O)[C@@H](NC(C)=O)[C@H]([C@H](O)[C@H](O)CO)O3)[C@H]2O)[C@H]1NC(C)=O
- CMP-N-acetyl-beta-neuraminate [CMP-N-acetyl-β-neuraminate(2−)]: CHEBI:57812; formula C20H29N4O16P, charge -2; SMILES CC(=O)N[C@H]1[C@H]([C@H](O)[C@H](O)CO)O[C@](OP(=O)([O-])OC[C@H]2O[C@@H](n3ccc(N)nc3=O)[C@H](O)[C@@H]2O)(C(=O)[O-])C[C@@H]1O
Right side:
- an alpha-Neu5Ac-(2->3)-beta-D-Gal-(1->3)-[alpha-Neu5Ac-(2->6)]-beta-D-GalNAc derivative [α-N-acetylneuraminosyl-(2→3)-β-D-galactosyl-(1→3)-[α-N-acetylneuraminosyl-(2→6)]-N-acetyl-β-D-galactosaminide(2−)]: CHEBI:137942; formula C36H56N3O27R, charge -2; SMILES *O[C@@H]1O[C@H](CO[C@]2(C(=O)[O-])C[C@H](O)[C@@H](NC(C)=O)[C@H]([C@H](O)[C@H](O)CO)O2)[C@H](O)[C@H](O[C@@H]2O[C@H](CO)[C@H](O)[C@H](O[C@]3(C(=O)[O-])C[C@H](O)[C@@H](NC(C)=O)[C@H]([C@H](O)[C@H](O)CO)O3)[C@H]2O)[C@H]1NC(C)=O
- CMP [cytidine 5'-monophosphate(2−)]: CHEBI:60377; formula C9H12N3O8P, charge -2; SMILES Nc1ccn([C@@H]2O[C@H](COP(=O)([O-])[O-])[C@@H](O)[C@H]2O)c(=O)n1
- H(+) [hydron]: CHEBI:15378; formula H, charge 1; SMILES [H+]
Reaction SMILES (left to right): *O[C@@H]1O[C@H](CO)[C@H](O)[C@H](O[C@@H]2O[C@H](CO)[C@H](O)[C@H](O[C@]3(C(=O)[O-])C[C@H](O)[C@@H](NC(C)=O)[C@]([H])([C@H](O)[C@H](O)CO)O3)[C@H]2O)[C@H]1NC(C)=O.[H][C@@]1([C@H](O)[C@H](O)CO)O[C@](OP(=O)([O-])OC[C@H]2O[C@@H](N3C=CC(N)=NC3=O)[C@H](O)[C@@H]2O)(C(=O)[O-])C[C@H](O)[C@H]1NC(C)=O>>*O[C@@H]1O[C@H](CO[C@]2(C(=O)[O-])C[C@H](O)[C@@H](NC(C)=O)[C@]([H])([C@H](O)[C@H](O)CO)O2)[C@H](O)[C@H](O[C@@H]2O[C@H](CO)[C@H](O)[C@H](O[C@]3(C(=O)[O-])C[C@H](O)[C@@H](NC(C)=O)[C@]([H])([C@H](O)[C@H](O)CO)O3)[C@H]2O)[C@H]1NC(C)=O.NC1=NC(=O)N([C@@H]2O[C@H](COP(=O)([O-])[O-])[C@@H](O)[C@H]2O)C=C1.[H+]
Status: approved, chemically balanced.
Cross-references: MetaCyc RXN-21285
General form of 1 reaction(s):
- alpha-Neu5Ac-(2->3)-beta-D-Gal-(1->3)-beta-D-GlcNAc-(1->3)-beta-D-Gal-(1->4)-D-Glc + CMP-N-acetyl-beta-neuraminate = alpha-Neu5Ac-(2->3)-beta-D-Gal-(1->3)-[alpha-Neu5Ac-(2->6)]-beta-D-GlcNAc-(1->3)-beta-D-Gal-(1->4)-D-Glc + CMP + H(+) (RHEA:64152)

Literature: PMID:6547092
